FGFR3 ligand binding and activation

Organism: Homo sapiens
Source: Reactome R-HSA-190239; GO: fibroblast growth factor receptor signaling pathway (GO:0008543)

Part of: Signaling by FGFR3
Sub-pathways:
- FGFR3b ligand binding and activation
- FGFR3c ligand binding and activation

FGFR3 is a receptor tyrosine kinase of the FGF receptor family, known to have a negative regulatory effect on long bone growth. Somatically, some of the same activating mutations are associated with hypochondroplasia, multiple myeloma, and cervical and vesical carcinoma.
PMID: 9045692, 16597617, 15748888

Genes (sub-pathways included) (13): FGF1, FGF16, FGF17, FGF18, FGF2, FGF20, FGF23, FGF4, FGF5, FGF8, FGF9, FGFR3, GALNT3